# nucleolar protein 3
KEGG ortholog K28177
Symbol: NOL3, ARC

[Pathways]
- Apoptosis (map04210)

[Diseases]
- Familial myoclonus (H02789)

[Genes in model organisms]
- Homo sapiens (human): NOL3
- Mus musculus (house mouse): Nol3
- Rattus norvegicus (rat): Nol3

[Cross-references]
- GO: 0005123 0035877 0043027 0089720

[References]
- Koseki T et al. ARC, an inhibitor of apoptosis expressed in skeletal muscle and heart that interacts selectively with caspases. Proc Natl Acad Sci U S A 95:5156-60 (1998) PMID:9560245
